Organism: Pseudomonas aeruginosa PAO1
Location: Cytoplasmic
General function: L-lysine catabolic process to acetate, carnitine catabolic process
Specific function: catalytic activity, transferase activity

Gene Ontology
Function: catalytic activity; transferase activity
Process: L-lysine catabolic process to acetate; carnitine catabolic process

Protein: CdhC, Carnitine dehydrogenase-related gene C (cdhC, PA5387)